yaequinolone E (cpd46717) in ModelSEED biochemistry

formula C22H23NO5, charge 0, mass 381.427; SMILES C=C(C)/C=C/c1ccc2c(c1O)[C@](O)(c1ccc(OC)cc1)[C@@H](OC)C(=O)N2; InChIKey QBZBACCGHXCJIP-KJXQILNXSA-N

Synonyms: (3E)-2-methylpenta-1,3-dienyl-quinolinone B; (3R,4R)-4,5-dihydroxy-3-methoxy-4-(4-methoxyphenyl)-6-[(1E)-3-methylbuta-1,3-dien-1-yl]-1,3-dihydroquinolin-2-one

MetaCyc CPD-25945

Formed in:
- Acceptor + peniprequinolone <=> Donor-H2 + yaequinolone E (rxn57837)
Consumed in:
- DMAPP + yaequinolone E => PPi + (4E)-2-methyl-6-methylidenenona-2,4-dienyl-quinolinone B (rxn58718)
- H2O + DMAPP + yaequinolone E => PPi + (2E)-4,8-dimethyl-4-hydroxynona-2,7-dienyl-quinolinone B (rxn58845)